Spam1 (MGI:MGI:109335)
GO-CAM causal activity model. Organism: Mus musculus.

Annotated activities:
- Spam1 has hyalurononglucosaminidase activity [PMID 12065596]
- Spam1 acts causally upstream of or within single fertilization [PMID 12065596]
Other statements:
- Spam1 (located in acrosomal vesicle) [PMID 16330764]
- Spam1 (located in external side of plasma membrane) [PMID 16925524]
- Spam1 (located in membrane raft (part of sperm)) [PMID 19144954]
- Spam1 (located in plasma membrane) [PMID 16330764]